Autonomic nervous system in septic shock and its role as a future therapeutic target: a narrative review
The autonomic nervous system in septic shock and its role as a future therapeutic target: a narrative review. Marta Carrara, et al. Ann Intensive Care. 2021;11:80. PMC8128952, F1

Illustration of the short-term ANS regulatory mechanisms of the cardiovascular system. The arterial baroreceptors, usually known as high-pressure baroreceptors, are mainly located in the aortic arch and carotid sinuses. Cardiopulmonary baroreceptors—also known as volume-receptors or low-pressure baroreceptors—are located in the atria, ventricles, vena cava, and pulmonary vessels. The chemoreceptors are located both peripherally (carotid bodies and aortic arch) and centrally. The vasomotor center hosts the circulatory regulation and is part of the medulla oblongata located in the brainstem, next to the nucleus of the solitary tract that receives sensory nerves signals through the glossopharyngeal and the vagus nerves (green lines). The SNS fibers (blue lines) originate from the medulla oblongata and emerge from the spinal cord's upper thoracic segments as pre-ganglionic neurons, ending inside the sympathetic chain ganglia located next to the vertebral column. SNS post-ganglionic neurons leave the sympathetic chain ganglia towards their target organs, namely the heart, the vessels, and the adrenal glands. Note that adrenal medulla sympathetic activation also induces epinephrine and norepinephrine release (dashed light blue lines) into the bloodstream. The PNS fibers (red lines) also originate from the brain stem and are incorporated as pre-ganglionic neurons in the vagal nerve, ending on the parasympathetic cardiac ganglia lying in the heart fat pad. Very short post-ganglionic neurons arise from these parasympathetic cardiac ganglia towards the right and left atrium, the atrioventricular node, the interatrial septum, the ascending aorta, and the pulmonary trunk. During septic shock, hypotension and the inflammatory reaction inhibit the vagal centers—inducing vagal outflow reduction—whereas the sympathetic pathway is stimulated. Sepsis, therefore, provokes a striking imbalance in ANS activity with a shift towards the SNS
